molibresib
Mus musculus, Comparative Toxicogenomics Database, MeSH C554645

Interactions in context:
- APC mutant form results in decreased susceptibility to molibresib (PMID 26367796)
- DKK1 protein inhibits the reaction [KMT2A protein results in decreased susceptibility to molibresib] (PMID 26367796)
- KMT2A protein results in decreased susceptibility to molibresib (PMID 26367796)
- pyrvinium inhibits the reaction [KMT2A protein results in decreased susceptibility to molibresib] (PMID 26367796)

Effects on cell and tissue processes:
- molibresib results in decreased cell population proliferation, in Bone and Bones, Tumor Cells, Cultured (PMID 25944566)
